A KEGG ortholog group

Reactions catalysed
* Megalomicin A <=> Megalomicin B (R06503)
* Megalomicin A <=> Megalomicin C1 (R06504)
* Megalomicin A <=> Megalomicin C2 (R06505)

Pathways
* Biosynthesis of 12-, 14- and 16-membered macrolides (map00522)
* Biosynthesis of secondary metabolites (map01110)

This ortholog is mycarose O-acyltransferase.
KEGG ortholog K15999
Symbol: megY

References
* Volchegursky Y et al. Biosynthesis of the anti-parasitic agent megalomicin: transformation of erythromycin to megalomicin in Saccharopolyspora erythraea. Mol Microbiol 37:752-62 (2000) doi:10.1046/j.1365-2958.2000.02059.x
